Curated chemical-gene interactions, Comparative Toxicogenomics Database
Organism: Caenorhabditis elegans

Interactions in context:
- BEN-1 protein affects the susceptibility to the compound (PMID 20231450)

Compound: benzimidazole (MeSH C031000)
